Reaction: NADPH + AKR4C9 <-> Enzyme-ligand complex (SABIO-RK)

Arabidopsis thaliana: With NAD(+) or NADP(+) as acceptor (EC 1.1.1), AKR4C9 (Q0PGJ6). Source: Characterization of two novel aldo-keto reductases from Arabidopsis: expression patterns, broad substrate specificity, and an open active-site structure suggest a role in toxicant metabolism following stress (PMID 19616008).
  AKR4C9 + NADPH => Enzyme-ligand complex